ADRB3: innate immunity interactions
Curated in InnateDB. Organism: Homo sapiens.

ADRB3 interacts with LYL1 (physical association; ADRB3 dna). chromatin immunoprecipitation array, lymphocyte, chronic myeloid leukemia cell line, PMID 18160048